Caption: A tissue metabolic crosstalk hypothesis. CBS and CSE are reported to be differentially expressed in organs and tissues, thus allowing transsulfuration to be carried out preferentially, but not exclusively, in the liver, while H2S biosynthesis may be performed by a number of other cell types. In this respect, it has been shown that, in the liver, CBS protein levels are significantly lower than those of CSE, while both these enzymes are more abundant in the liver than at the kidney level []. So the hypothesis of a metabolic crosstalk depends on the reported non-ubiquitous expression of either CBS or CSE in various organs, leading to the suggestion that the transsulfuration pathway is incomplete in some tissues, where only CBS or CSE are prevalently expressed. Cysteine, the main product of transsulfuration may be mainly produced where transsulfuration is fully active, while its utilization occurs at many other levels even where this pathway cannot take place (e.g., RBC). Cysteine is a building block for glutathione biosynthesis, or it is the major substrate for H2S, carried out by both CBS and CSE independently, even in the tissues where only CSE is significantly expressed, yielding lanthionine as the main product. Evidence supports that lanthionine is a retention product during chronic renal failure, despite low levels of H2S being detected in these patients []. On the other hand, homocysteine, an obligate metabolic intermediate in the conversion of methionine into cysteine and a major demethylated product of transmethylation reactions, can be further metabolized by both transsulfuration and H2S biosynthetic reactions. One of the main side products of the latter reaction, which can be carried out by both CBS and CSE independently, is homolanthionine (see also and ). It should be remarked, however, that, in contrast with previous observations, the transsulfuration pathway has been detected using brain cells and slices, thus demonstrating its contribution to the glutathione-dependent redox-buffering capacity []. It has also been shown that the endothelium may contribute, as the liver, to the homocysteine metabolic process in which the transsulfuration enzymes, CBS and CSE, are secreted by microvascular endothelial cells and hepatocytes, circulate as members of the plasma proteome, and may actively produce hydrogen sulfide from homocysteine in blood []. The latter pathway is possibly impaired in uremia due to high lanthionine circulating levels. The illustrated scheme may become more complex as new evidence is added which allows us to clarify the quantitative contribution of each tissue/organ to the disposal of homocysteine and the formation of cysteine or H2S by trassulfuration enzymes. Black letters refer to products, red letters refer to substrates; lanthionine is susceptible to quantitative urinary excretion (blue); cysteine is both a transsulfuration product and a substrate for H2S biosynthesis (purple red).
Paper: The Sulfur Metabolite Lanthionine: Evidence for a Role as a Novel Uremic Toxin. Alessandra F. Perna, et al. Toxins (Basel). 2017 Jan;9(1):26. PMC5308258, F4
Pathway figure: A tissue metabolic crosstalk hypothesis
